Polygalacturonase (PGU1, YJR153W, UniProt P47180)

Organism: Saccharomyces cerevisiae S288C
EC: 3.2.1.15
Location: Cytoplasmic
General function: Involved in polygalacturonase activity
Specific function: Random hydrolysis of (1->4)-alpha-D- galactosiduronic linkages in pectate and other galacturonans

Metabolites
aldehydo-D-galacturonate; water; Pectin

Gene Ontology
Function: hydrolase activity; hydrolase activity, acting on glycosyl bonds; hydrolase activity, hydrolyzing O-glycosyl compounds; polygalacturonase activity; catalytic activity
Process: metabolic process; primary metabolic process; carbohydrate metabolic process

References
PMID 9682473, PMID 8641269, PMID 7804908